# 2-aminobut-2-enoate aminohydrolase (spontaneous)
KEGG reaction R08637

Equation
2-Aminobut-2-enoate + H2O <=> 2-Oxobutanoate + Ammonia

Compounds
H2O (C00001, H2O)
Ammonia (C00014, NH3)
2-Oxobutanoate (C00109, C4H6O3)
2-Aminobut-2-enoate (C17234, C4H7NO2)

Substrate-product pairs
2-Oxobutanoate / 2-Aminobut-2-enoate (RC02311)

Comment
spontaneous
two-step reaction (see R11101+R11098)
